CsoR regulon
Geobacillus kaustophilus HTA426, RegPrecise 3

Biological process: Copper resistance
Effector: Copper ion, (Cu+)
Regulator family: CsoR
Regulator locus tag: GK0901
Regulog: CsoR - Bacillales
Regulator type: Transcription factor
Regulation mode: repressor
Size: 3 genes in 1 operons
Method: comparative genomics reconstruction; positions are relative to the first gene's start codon

Regulated operons:
- csoR-copA-copZ. Site: ATACCCATTACCGGTAT at -43 (score 4.3). Genes: csoR (GK0901): Transcriptional repressor of copper utilisation, RcnR family; copA (GK0902): Copper-translocating P-type ATPase (EC 3.6.3.4); copZ (GK0903): Copper insertion chaperone and transporter component.
